# ELOF1
Organism: Homo sapiens
Identifier: P60002
Protein name: Transcription elongation factor 1 homolog

Regulation collected from pathway and interaction resources:
1. Binding partners, no direction known: ATP5F1C [HPRD, SPIKE; PMID 16169070]; C5orf22 [HPRD, HuRI, IntAct, SPIKE; PMID 16189514, 32296183, 17145710]

Intercellular roles and location: intracellular